Equation: a steroid + 2 reduced [adrenodoxin] + O2 + 2 H(+) = an 11beta-hydroxysteroid + 2 oxidized [adrenodoxin] + H2O
Left side:
- a steroid [steroid]: CHEBI:35341; formula C19H31R, charge 0; SMILES *C1CCC2C3CCC4CCCCC4(C)C3CCC12C
- O2 [dioxygen]: CHEBI:15379; formula O2, charge 0; SMILES O=O
- 2 x reduced [adrenodoxin]: GENERIC:9998; reactive part [2Fe-2S](1+) (CHEBI:33738)
- 2 x H(+) [hydron]: CHEBI:15378; formula H, charge 1; SMILES [H+]
Right side:
- an 11beta-hydroxysteroid [11β-hydroxy steroid]: CHEBI:35346; formula C19H31OR, charge 0; SMILES *C1CCC2C3CCC4CCCCC4(C)C3[C@@H](O)CC12C
- H2O [water]: CHEBI:15377; formula H2O, charge 0; SMILES O
- 2 x oxidized [adrenodoxin]: GENERIC:9999; reactive part [2Fe-2S](2+) (CHEBI:33737)
Reaction SMILES (left to right): *C1CCC2C3CCC4CCCCC4(C)C3CCC12C.S1[Fe]S[Fe+]1.S1[Fe]S[Fe+]1.O=O.[H+].[H+]>>*C1CCC2C3CCC4CCCCC4(C)C3[C@@H](O)CC12C.S1[Fe+]S[Fe+]1.S1[Fe+]S[Fe+]1.[H]O[H]
Status: approved, chemically balanced.
General form of 5 reaction(s):
- 11-deoxycortisol + 2 reduced [adrenodoxin] + O2 + 2 H(+) = cortisol + 2 oxidized [adrenodoxin] + H2O (RHEA:46100)
- 21-hydroxyprogesterone + 2 reduced [adrenodoxin] + O2 + 2 H(+) = corticosterone + 2 oxidized [adrenodoxin] + H2O (RHEA:46104)
- progesterone + 2 reduced [adrenodoxin] + O2 + 2 H(+) = 11beta-hydroxyprogesterone + 2 oxidized [adrenodoxin] + H2O (RHEA:84067)
- androst-4-ene-3,17-dione + 2 reduced [adrenodoxin] + O2 + 2 H(+) = 11beta-hydroxyandrost-4-ene-3,17-dione + 2 oxidized [adrenodoxin] + H2O (RHEA:84071)
- testosterone + 2 reduced [adrenodoxin] + O2 + 2 H(+) = 11beta,17beta-dihydroxyandrost-4-ene-3-one + 2 oxidized [adrenodoxin] + H2O (RHEA:86455)

Enzymes curated in Swiss-Prot (14 proteins, 10 organisms):
- Homo sapiens (Human): CYP11B1 (P15538; physiological direction left-to-right; experimental; PMID:12530636, PMID:1518866, PMID:1775135, PMID:18215163, PMID:23322723, PMID:23685396, PMID:29277707); CYP11B2 (P19099; physiological direction left-to-right; experimental; PMID:11856349, PMID:12530636, PMID:1518866, PMID:1775135, PMID:22446688, PMID:23322723, PMID:23685396)
- Rattus norvegicus (Rat): Cyp11b1 (P15393; physiological direction left-to-right; experimental; PMID:1562515, PMID:1765101, PMID:2738055); Cyp11b2 (P30099; physiological direction left-to-right; experimental; PMID:1562515, PMID:1765101, PMID:2350348, PMID:2738055, PMID:8333830); Cyp11b3 (P30100; physiological direction left-to-right; experimental; PMID:8674838)
- Aquarana catesbeiana (American bullfrog) (Rana catesbeiana): CYP11B (Q92104)
- Bos taurus (Bovine): CYP11B1 (P15150; physiological direction left-to-right; curator inference; PMID:3821110)
- Cavia porcellus (Guinea pig): CYP11B1 (Q64408; physiological direction left-to-right; by similarity)
- Mesocricetus auratus (Golden hamster): CYP11B1 (P97720; physiological direction left-to-right; by similarity); CYP11B2 (Q64658; physiological direction left-to-right; by similarity)
- Mus musculus (Mouse): Cyp11b2 (P15539; physiological direction left-to-right; by similarity)
- Ovis aries (Sheep): CYP11B1 (P51663; physiological direction left-to-right; by similarity)
- Papio hamadryas ursinus (Chacma baboon): CYP11B1 (Q29527; physiological direction left-to-right; by similarity)
- Sus scrofa (Pig): CYP11B1 (Q29552; physiological direction left-to-right; by similarity)

Literature: PMID:13276417, PMID:23322723, PMID:13426185, PMID:3485096, PMID:13211659, PMID:18215163, PMID:12530636

Enzyme classification: EC 1.14.15.4, steroid 11beta-monooxygenase
Gene Ontology function: GO:0004507 steroid 11-beta-monooxygenase activity
Cross-references: MetaCyc STEROID-11-BETA-MONOOXYGENASE-RXN; KEGG R02726
Rhea entry RHEA:15629.
